Pathway figure: Pharmacogenes involved in suicidal behavior in a pharmacokinetic  and pharmacodynamic pathway
Paper: Pharmacogenes Associated With Suicidal Behavior: Addressing a Potential Therapeutic Window. Janette Andrea Becerra López, et al. Actas Esp Psiquiatr. 2026;54(2). PMC13180679, F2
Text mining of the figure suggests these Homo sapiens genes: ABCB1, GHSR, NR3C1, FKBP5, CYP2C19, GC, COMP, CYP2D6, SAT1, CRHR1, CRH

Caption: Pharmacogenes involved in suicidal behavior in a pharmacokinetic and pharmacodynamic pathway. When we take a medication, the first step in pharmacokinetics is absorption, where the ABCB1 gene plays a role, specifically with the take of clozapine and the participation of intestinal transporter for adequate absorption. In distribution, the ABCB1 gene again participates, but by presenting a variant, the distribution of selective serotonin reuptake inhibitors (SSRIs), atypical antipsychotics, and mood stabilizers would be altered. Upon entering the liver, variants in cytochromes can alter the metabolism of SSRIs and tricyclic antidepressants in the case of the two cytochromes, CYP2D6 and CYP2C19; of benzodiazepines by CYP2C19; and of mood stabilizers, serotonin and norepinephrine reuptake inhibitors, and vortioxetine by CYP2D6. Turning to pharmacodynamics, SAT1 gene is related to lithium, a mood stabilizer with anti-suicidal properties. Several genes are implicated in the hypothalamic-pituitary-adrenal axis, such as the CRHR1 gene and its role in antidepressants, and the FKBP5 gene and its involvement with the intake of clozapine and SSRIs. In the case of the NR3C1 gene, variants in this gene are associated with response to escitalopram and nortriptyline. Regarding the SCARA5 and GHSR genes, there is no information on alterations in the pharmacodynamics of psychotropic drugs. The last step in pharmacokinetics is excretion, where the ABCB1 gene reappears and its role with atypical antipsychotics. Author: J.A.B.L. Created in BioRender. becerra, a. (2025) https://BioRender.com/l0r9n5n
